EC 6.5.1.1: DNA ligase (ATP) (BRENDA) (part 6 of 9)
Reaction: ATP + (deoxyribonucleotide)n-3'-hydroxyl + 5'-phospho-(deoxyribonucleotide)m = (deoxyribonucleotide)n+m + AMP + diphosphate

Protein in Rattus norvegicus: studied in [Lindahl 1992, Mezzina 1987, Levin 1976, Krishna 2005]; DNA ligase I and III [Montecucco 1993]; DNA ligase III [Husain 1995]; a novel enzyme form different from DNA ligase I [Elder 1992]; DNA ligase I and II [Elder 1990]
Substrates and products in Rattus norvegicus: ATP + (deoxyribonucleotide)n + (deoxyribonucleotide)m -> AMP + diphosphate + (deoxyribonucleotide)n+m (DNA ligase III: repairs single-strand breaks in DNA, but is unable to perform either blunt end ligation or AMP-dependent relaxation of supercoiled DNA. The enzyme can join both the oligo(dT)*poly(rA) and oligo(rA)*poly(dT) hybrid substrates) [Lindahl 1992]; ATP + (deoxyribonucleotide)n + (deoxyribonucleotide)m -> AMP + diphosphate + (deoxyribonucleotide)n+m [Mezzina 1987, Levin 1976, Montecucco 1993, Husain 1995]; ATP + (deoxyribonucleotide)n + (deoxyribonucleotide)m -> AMP + diphosphate + (deoxyribonucleotide)n+m (novel form of enzyme different from DNA ligase I: has a unique binding site, which has an absolute requirement for single-strand breaks, unable to join blunt-ended DNA, even in the presence of polyethylene glycol concentrations which stimulate such joining by DNA ligase I and T4 DNA ligase, the enzyme lacks the AMP-dependent nicking/closing reaction) [Elder 1992]; ATP + (deoxyribonucleotide)n + (deoxyribonucleotide)m -> AMP + diphosphate + (deoxyribonucleotide)n+m (DNA ligase II can use oligo(dT)*poly(rA) as substrate, DNA ligase I not) [Elder 1990]; ATPalphaS + (deoxyribonucleotide)n + (deoxyribonucleotide)m -> ? (DNA ligase II can use ATPalphaS much more efficiently than DNA ligase I) [Elder 1990]
Metals and ions in Rattus norvegicus: Mg2+ (required) [Lindahl 1992, Elder 1990]
Inhibitors (-) in Rattus norvegicus: Anthracycline derivatives (inhibit human DNA ligase I and rat DNA ligase I and III in the poly[d(A-T)] joining assay) [Montecucco 1993]; Distamycin (and derivatives, inhibit human DNA ligase I and rat DNA ligase I and III in the poly[d(A-T)] joining assay) [Montecucco 1993]; dATP [Elder 1992]; antibodies raised against the 130000 MW polypeptide of DNA ligase I specifically recognize this species in an immunoblot and inhibit only the activity of DNA ligase I [Elder 1990]
KM in Rattus norvegicus: 0.012 mM for ATP (DNA ligase II) [Elder 1990]; 0.06 mM for ATP (DNA ligase I) [Elder 1990]
Localisation in Rattus norvegicus: mitochondrion [Levin 1976]
Source tissue in Rattus norvegicus: liver [Lindahl 1992, Levin 1976, Elder 1992, Elder 1990]; liver (regenerating) [Mezzina 1987]; neuron (aging neurons are unable to affect base excision repair due to deficiency of DNA-ligase and DNA polymerase beta) [Krishna 2005]
Subunits in Rattus norvegicus: monomer (x * 100000, DNA ligase II, SDS-PAGE) [Elder 1990]
Molecular weight in Rattus norvegicus: 130000 Da (gel filtration) [Mezzina 1987]; 100000 Da (gel filtration) [Levin 1976]; 100000 Da [Husain 1995]; 100000 Da (novel enzyme form different from DNA ligase I) [Elder 1992]; 100000 Da (x * 100000, DNA ligase II, SDS-PAGE) [Elder 1990]
pH optimum in Rattus norvegicus: 8 [Levin 1976]
Storage in Rattus norvegicus: -20°C, saturated ammonium sulfate solution buffered at pH 7.5, stable for several months [Mezzina 1987]
Purification in Rattus norvegicus: partial [Mezzina 1987, Levin 1976]; DNA ligase I and II [Elder 1990]

Protein in Saccharomyces cerevisiae: studied in [Lindahl 1992, Tomkinson 1997, Lasko 1990a, Engler 1982, Vijayakumar 2007, Yutin 2009, Fritsch 2010]; DNA ligase I [Tomkinson 1992]; DNL4 (Q08387) (inactivation of DNL4 gene causes temperature-sensitive growth) [Ramos 1998]
Natural substrates and products in Saccharomyces cerevisiae: ATP + (deoxyribonucleotide)n + (deoxyribonucleotide)m -> ? [Lindahl 1992, Tomkinson 1997, Engler 1982]; ATP + (deoxyribonucleotide)n + (deoxyribonucleotide)m -> ? (DNA ligase I is involved in DNA repair and genetic recombination and is required for replication) [Tomkinson 1992]; ATP + (deoxyribonucleotide)n + (deoxyribonucleotide)m -> AMP + diphosphate + (deoxyribonucleotide)m+n (probably involved in non-homologous end joining repair mechanism) [Ramos 1998]; ATP + (deoxyribonucleotide)n + (deoxyribonucleotide)m -> AMP + diphosphate + (deoxyribonucleotide)n+m [Vijayakumar 2007, Yutin 2009]
Substrates and products in Saccharomyces cerevisiae: ATP + (deoxyribonucleotide)n + (deoxyribonucleotide)m -> AMP + diphosphate + (deoxyribonucleotide)n+m (DNA ligase III: repairs single-strand breaks in DNA, but is unable to perform either blunt end ligation or AMP-dependent relaxation of supercoiled DNA. The enzyme can join both the oligo(dT)*poly(rA) and oligo(rA)*poly(dT) hybrid substrates) [Lindahl 1992]; ATP + (deoxyribonucleotide)n + (deoxyribonucleotide)m -> AMP + diphosphate + (deoxyribonucleotide)n+m [Tomkinson 1997, Engler 1982, Tomkinson 1992]; ATP + (deoxyribonucleotide)n + (deoxyribonucleotide)m -> AMP + diphosphate + (deoxyribonucleotide)n+m (inability to ligate oligo(dT)*poly(rA)) [Lasko 1990a]; ATP + (deoxyribonucleotide)n + (deoxyribonucleotide)m -> AMP + diphosphate + (deoxyribonucleotide)m+n [Ramos 1998]
Cofactors in Saccharomyces cerevisiae: ATP [Yutin 2009]
Function in Saccharomyces cerevisiae: physiological function (DNA ligase 4 stabilizes the ribosomal DNA array upon fork collapse at the replication fork barrier) [Fritsch 2010]
Subunits in Saccharomyces cerevisiae: monomer [Lindahl 1992, Engler 1982]; x * 85000, calculation from nucleotide sequence, SDS-PAGE [Lasko 1990a]; monomer (1 * 84406, calculation from nucleotide sequence) [Tomkinson 1992]; x * 90000, SDS-PAGE [Ramos 1998]; x * 104000, deduced from nucleotide sequence [Ramos 1998]
Molecular weight in Saccharomyces cerevisiae: 85000 Da (x * 85000, calculation from nucleotide sequence, SDS-PAGE) [Lasko 1990a]; 84406 Da (1 * 84406, calculation from nucleotide sequence) [Tomkinson 1992]; 90000 Da (x * 90000, SDS-PAGE) [Ramos 1998]; 104000 Da (x * 104000, deduced from nucleotide sequence) [Ramos 1998]
Crystal structure in Saccharomyces cerevisiae: co-crystal structure of yeast PCNA with a peptide encompassing the conserved PCNA interaction motif of Cdc9 (DNA ligase I). The Cdc9 peptide contacts both the inter-domain connector loop and residues near the C-terminus of PCNA. The C-terminal domain of yeast PCNA is required for physical and functional interactions with Cdc9 DNA ligase [Vijayakumar 2007]
Cloning in Saccharomyces cerevisiae: in vitro transcription and translation [Ramos 1998]
Purification in Saccharomyces cerevisiae: hydroxyapatite column, partially purified [Ramos 1998]
Names used in Saccharomyces cerevisiae: Dnl4 [Ramos 1998, Fritsch 2010]; Cdc9 [Vijayakumar 2007]; ATP-dependent DNA ligase [Yutin 2009]; DNA ligase 4 [Fritsch 2010]

Protein in Arabidopsis thaliana: studied in [Wu 2001, Yutin 2009, Waterworth 2009, Andreuzza 2010]; LIG6 (F4HPZ9) (ecotype Col-0) [Waterworth 2010]
Natural substrates and products in Arabidopsis thaliana: ATP + (deoxyribonucleotide)n + (deoxyribonucleotide)m <=> AMP + diphosphate + (deoxyribonucleotide)m+n [Wu 2001]; ATP + (deoxyribonucleotide)n + (deoxyribonucleotide)m -> AMP + diphosphate + (deoxyribonucleotide)n+m [Yutin 2009, Waterworth 2009]
Substrates and products in Arabidopsis thaliana: ATP + (deoxyribonucleotide)n + (deoxyribonucleotide)m <=> AMP + diphosphate + (deoxyribonucleotide)m+n (DNA ligase I is able to ligate nicks in oligo(dT)/poly(dA) and oligo(rA)/poly(dT) substrates but not in oligo(dT)/poly(rA) substrates, double-stranded DNA's with cohesive or blunt ends are also good substrates; product: ability of DNA ligase I to revert the ligation reaction by relaxing the supercoiled DNA) [Wu 2001]; LIG1 repairs single-strand breaks [Andreuzza 2010]
Cofactors in Arabidopsis thaliana: ATP [Yutin 2009, Waterworth 2009, Andreuzza 2010]
KM in Arabidopsis thaliana: 0.003 mM for ATP (37°C, pH 7.5) [Wu 2001]
Function in Arabidopsis thaliana: malfunction (knockout mutants of lig1 are lethal. lig1-RNAi lines with reduced levels of LIG1 display slower repair of single strand breaks and also double strand breaks) [Waterworth 2009]; physiological function (LIG1 is involved in repair of of single strand breaks and double strand breaks) [Waterworth 2009]; malfunction (loss-of-function of LIG1 in Arabidopsis thaliana causes maternal effects in the endosperm) [Andreuzza 2010]; malfunction (Arabidopsis atlig6 and lig6/lig4 mutants display significant hypersensitivity to controlled seed ageing, resulting in delayed germination and reduced seed viability relative to wild type lines, and display increased sensitivity to low-temperature stress, resulting in delayed germination and reduced seedling vigour upon transfer to standard growth conditions) [Waterworth 2010]; physiological function (LIG6 is required for rapid seed germination and a major determinant of Arabidopsis seed quality and longevity. LIG6 is not essential for the replication of nuclear or organellar genomes. LIG6 has roles in repairing DNA damage accumulated during seed development, storage and/or imbibitions. Lig6 is important for germination vigour under cold temperature stress and for germination under oxidative stress) [Waterworth 2010]
Source tissue in Arabidopsis thaliana: embryo [Andreuzza 2010]; endosperm [Andreuzza 2010]; LIG1 is expressed in all vegetative and reproductive tissues [Andreuzza 2010]; seed [Andreuzza 2010, Waterworth 2010]
Subunits in Arabidopsis thaliana: x * 87000, SDS-PAGE [Wu 2001]
Molecular weight in Arabidopsis thaliana: 87000 Da (x * 87000, SDS-PAGE) [Wu 2001]
Cloning in Arabidopsis thaliana: expression of intein-DNA ligase I fusion protein in Escherichia coli [Wu 2001]
Purification in Arabidopsis thaliana: recombinant intein-DNA ligase I fusion protein, chitin beads, Affi Gel Blue [Wu 2001]
Names used in Arabidopsis thaliana: DNA ligase I [Wu 2001, Waterworth 2009, Andreuzza 2010]; ATP-dependent DNA ligase [Yutin 2009]; LigI [Waterworth 2009]; LIG1 [Andreuzza 2010]; DNA ligase VI [Waterworth 2010]; LIG6 [Waterworth 2010]

Protein in Pyrococcus horikoshii: studied in [Keppetipola 2005]
Metals and ions in Pyrococcus horikoshii: Ca2+ (1 mM, supports autoadenylation reaction. Does not support nick-joining activity at 2-5 mM) [Keppetipola 2005]; Cd2+ (1 mM, supports autoadenylation reaction. Does not support nick-joining activity at 2-5 mM) [Keppetipola 2005]; Co2+ (1 mM, supports autoadenylation reaction. Does not support nick-joining activity at 2-5 mM) [Keppetipola 2005]; Cu2+ (1 mM, supports autoadenylation reaction. Does not support nick-joining activity at 2-5 mM) [Keppetipola 2005]; Mg2+ (1 mM, supports autoadenylation reaction. Required for nick-joining activity at 2-5 mM) [Keppetipola 2005]; Mn2+ (1 mM, supports autoadenylation reaction. Supports nick-joining activity to a much lesser extent than Mg2+) [Keppetipola 2005]; Ni2+ (1 mM, supports autoadenylation reaction. Does not support nick-joining activity at 2-5 mM) [Keppetipola 2005]; Zn2+ (1 mM, supports autoadenylation reaction. Does not support nick-joining activity at 2-5 mM) [Keppetipola 2005]
Inhibitors (-) in Pyrococcus horikoshii: ADP (inhibits catalysis of nick-sealing by the ligase-AMP intermediate) [Keppetipola 2005]; Ca2+ (partially inhibitory, ligation activity in presence of Mg2+) [Keppetipola 2005]; Cd2+ (5 mM, abolishes ligation reaction in presence of 5 mM Mg2+) [Keppetipola 2005]; Co2+ (5 mM, abolishes ligation reaction in presence of 5 mM Mg2+) [Keppetipola 2005]; CTP (2 mM, 18% inhibition of single-turnover ligation) [Keppetipola 2005]; Cu2+ (partially inhibitory, ligation activity in presence of Mg2+) [Keppetipola 2005]; GTP (2 mM, 38% inhibition of single-turnover ligation) [Keppetipola 2005]; Mn2+ (5 mM, abolishes ligation reaction in presence of 5 mM Mg2+) [Keppetipola 2005]; Ni2+ (5 mM, abolishes ligation reaction in presence of 5 mM Mg2+) [Keppetipola 2005]; UTP (2 mM, 7% inhibition of single-turnover ligation) [Keppetipola 2005]; Zn2+ (5 mM, abolishes ligation reaction in presence of 5 mM Mg2+) [Keppetipola 2005]
Subunits in Pyrococcus horikoshii: monomer [Keppetipola 2005]
pH optimum in Pyrococcus horikoshii: 7 (adenylyltransferase activity) [Keppetipola 2005]
pH range in Pyrococcus horikoshii: 5-8.5 (pH 5.0: about 65% of maximal activity, pH 8.5: about 45% of maximal activity, adenylyltransferase activity) [Keppetipola 2005]
Temperature optimum in Pyrococcus horikoshii: 80 °C (ligation reaction) [Keppetipola 2005]; 90 °C (adenylyltransferase activity) [Keppetipola 2005]
Temperature range in Pyrococcus horikoshii: 60-90 °C (60°C: about 35% of maximal activity, 90°C: about 90% of maximal activity, ligation activity) [Keppetipola 2005]
Names used in Pyrococcus horikoshii: ATP-dependent DNA ligase [Keppetipola 2005]

Protein in Gallus gallus: studied in [Katouzian 1978, Paddock 2011, Arakawa 2012, Paul 2013]
Substrates and products in Gallus gallus: ATP + (deoxyribonucleotide)n + (deoxyribonucleotide)m -> AMP + diphosphate + (deoxyribonucleotide)n+m [Katouzian 1978]
Metals and ions in Gallus gallus: Mg2+ (optimal concentration 5 mM) [Katouzian 1978]; Mg2+ (Mn2+ or Mn2+ required) [Katouzian 1978]; Mn2+ (optimal concentration: 0.5 mM) [Katouzian 1978]; Mn2+ (Mg2+ or Mn2+ required) [Katouzian 1978]
Inhibitors (-) in Gallus gallus: dATP [Katouzian 1978]
KM in Gallus gallus: 0.07 mM for ATP [Katouzian 1978]
Function in Gallus gallus: malfunction (Lig4 deficiency restores gene conversion to PARP-1-deficient cells) [Paddock 2011]; malfunction (using chicken B-cell line DT40 and a conditional knockout strategy is shown that LIG3, but not LIG1 or LIG4, is essential for DT40 survival) [Arakawa 2012]; physiological function (LigIII functions as the primary ligase in DNA replication in the absence of LigI. A functional redundancy between LigI and LigIII in DNA replication is indicated) [Arakawa 2012]; physiological function (using chicken B-cell system DT40 and conditioned knockout strategies it is shown that LIG1 and LIG3 are able to support double-strand break (DSB) repair by backup non-homologous end joining (B-NHEJ) with similar activity in interchangeable manner) [Paul 2013]
Localisation in Gallus gallus: nucleus [Katouzian 1978]
Source tissue in Gallus gallus: embryo [Katouzian 1978]; DT-40 cell [Paddock 2011]; B-lymphocyte cell line (chicken B-cell line DT40 is used) [Arakawa 2012]; B-cell (chicken B-cell system DT40 is used) [Paul 2013]
Molecular weight in Gallus gallus: 82000 Da (gel filtration) [Katouzian 1978]
pH optimum in Gallus gallus: 7.4 [Katouzian 1978]
Names used in Gallus gallus: Lig4 [Paddock 2011]; DNA ligase III [Arakawa 2012, Paul 2013]; LIG1 [Arakawa 2012, Paul 2013]; Lig3 [Arakawa 2012, Paul 2013]; LigI [Arakawa 2012]; LigIII [Arakawa 2012]; DNA ligase I [Paul 2013]

Protein in Thermococcus kodakarensis: studied in [Nakatani 2002]; lig (Q9HHC4) [Nakatani 2000]
Natural substrates and products in Thermococcus kodakarensis: ATP + (deoxyribonucleotide)n + (deoxyribonucleotide)m -> AMP + diphosphate + (deoxyribonucleotide)m+n [Nakatani 2002, Nakatani 2000]
Substrates and products in Thermococcus kodakarensis: ATP + (deoxyribonucleotide)n + (deoxyribonucleotide)m -> AMP + diphosphate + (deoxyribonucleotide)m+n (proper base pairing at the 3' side of the nick is necessary for efficient ligation) [Nakatani 2002]; ATP + nicked DNA -> AMP + diphosphate + ? [Nakatani 2002]; ATP + (deoxyribonucleotide)30 + (deoxyribonucleotide)40 -> AMP + diphosphate + (deoxyribonucleotide)70 (ligTK displays little but significant ativity with NAD+) [Nakatani 2000]
Metals and ions in Thermococcus kodakarensis: Ca2+ (9% of activity with Mg2+, maximal activity at 5 mM, inhibition above 40 mM) [Nakatani 2002]; Mg2+ (divalent cation required for activity, maximal activity at 15 mM) [Nakatani 2002]; Mn2+ (65% of activity with Mg2+, maximal activity at 25 mM) [Nakatani 2002]; Sr2+ (40% of activity with Mg2+, maximal activity at 25 mM) [Nakatani 2002]; K+ (monovalent cations stimulate activity, maximal activation at 10-30 mM) [Nakatani 2000]; Mg2+ (required for activity, maximal activity at 14-18 mM) [Nakatani 2000]
Inhibitors (-) in Thermococcus kodakarensis: Ca2+ (inhibition above 40 mM) [Nakatani 2002]
KM in Thermococcus kodakarensis: 0.0014 mM for nicked DNA (80°C, pH 8.0) [Nakatani 2002]
kcat in Thermococcus kodakarensis: 0.11 s-1 for nicked DNA (80°C, pH 8.0) [Nakatani 2002]
Subunits in Thermococcus kodakarensis: monomer (1 * 64079, deduced from nucleotide sequence) [Nakatani 2000]
Molecular weight in Thermococcus kodakarensis: 52100 Da (gel filtration) [Nakatani 2000]; 64079 Da (1 * 64079, deduced from nucleotide sequence) [Nakatani 2000]
pH optimum in Thermococcus kodakarensis: 8 [Nakatani 2000]
Temperature optimum in Thermococcus kodakarensis: 65 °C (at 0.00002 mM ligTK) [Nakatani 2000]; 70-80 °C (at 0.0002 mM ligTK) [Nakatani 2000]
Temperature range in Thermococcus kodakarensis: 30-100 °C (at 0.0002 mM ligTK) [Nakatani 2000]; 35-80 °C (at 0.00002 mM ligTK) [Nakatani 2000]
Cloning in Thermococcus kodakarensis: expression in Escherichia coli [Nakatani 2002, Nakatani 2000]
Purification in Thermococcus kodakarensis: recombinant ligTK, ResourceQ, ResourceS, Superdex-200 [Nakatani 2000]
Names used in Thermococcus kodakarensis: ligTK [Nakatani 2002, Nakatani 2000]

Protein in Vaccinia virus: studied in [Lindahl 1992, Tomkinson 1997, Lasko 1990a, Shuman 1995, Sekiguchi 1997, Cao 2002, Yutin 2009]
Natural substrates and products in Vaccinia virus: ATP + (deoxyribonucleotide)n + (deoxyribonucleotide)m -> ? (nonessential for viral DNA replication and growth on several types of host cells. DNA ligase I participates in DNA base excision repair as a component of a multiprotein complex) [Lindahl 1992]; ATP + (deoxyribonucleotide)n + (deoxyribonucleotide)m -> ? [Tomkinson 1997]; ATP + (deoxyribonucleotide)n + (deoxyribonucleotide)m -> AMP + diphosphate + (deoxyribonucleotide)m+n [Cao 2002]; ATP + (deoxyribonucleotide)n + (deoxyribonucleotide)m -> AMP + diphosphate + (deoxyribonucleotide)n+m [Yutin 2009]
Substrates and products in Vaccinia virus: ATP + (deoxyribonucleotide)n + (deoxyribonucleotide)m -> AMP + diphosphate + (deoxyribonucleotide)n+m (DNA ligase III: repairs single-strand breaks in DNA, but is unable to perform either blunt end ligation or AMP-dependent relaxation of supercoiled DNA. The enzyme can join both the oligo(dT)*poly(rA) and oligo(rA)*poly(dT) hybrid substrates) [Lindahl 1992]; ATP + (deoxyribonucleotide)n + (deoxyribonucleotide)m -> AMP + diphosphate + (deoxyribonucleotide)n+m (ligation of strand interruptions in oligo(dT)*poly(dA)) [Lindahl 1992]; ATP + (deoxyribonucleotide)n + (deoxyribonucleotide)m -> AMP + diphosphate + (deoxyribonucleotide)n+m [Tomkinson 1997]; ATP + (deoxyribonucleotide)n + (deoxyribonucleotide)m -> AMP + diphosphate + (deoxyribonucleotide)n+m (inability to ligate oligo(dT)*poly(rA)) [Lasko 1990a]; ATP + (deoxyribonucleotide)n + (deoxyribonucleotide)m -> AMP + diphosphate + (deoxyribonucleotide)n+m (unable to seal strands across a 1 nucleotide or 2 nucleotide gap. Ligase action at a 1 nucleotide gap results in accumulation of high levels of the normally undetectable DNA-adenylate reaction intermediate, no DNA-adenylate is formed at a 2 nucleotide gap) [Shuman 1995]; ATP + (deoxyribonucleotide)n + (deoxyribonucleotide)m -> AMP + diphosphate + (deoxyribonucleotide)n+m (repairs nicked duplex DNA substrates of a 5'-phosphate terminated strand and a 3'-hydroxyl-terminated strand annealed to a bridging template strand. Rapidly and efficiently joins a 3'OH RNA to 5'-phosphate DNA when the reacting polynucleotides are annealed to a bridging DNA strand. Ligation of 3'-OH DNA to 5'-phosphate RNA is 0.2% of the rate of RNA- to-DNA ligation. Requirement for B-form helical conformation on the 5'-phosphate side of the nick. Weak activity in RNA-to-RNA ligation on a bridging DNA template, incapable of joining two DNAs anneald on an RNA template) [Sekiguchi 1997]; ATP + (deoxyribonucleotide)n + (deoxyribonucleotide)m -> AMP + diphosphate + (deoxyribonucleotide)m+n (ligates sticky end substrates efficiently but requires 10% polyethylene glycol 8000 for blunt end ligation) [Cao 2002]
Cofactors in Vaccinia virus: ATP [Yutin 2009]
Metals and ions in Vaccinia virus: Mg2+ (required for activity) [Cao 2002]; Mn2+ (required for activity) [Cao 2002]
Inhibitors (-) in Vaccinia virus: 3'-dATP [Shuman 1995]; actinomycin [Shuman 1995]; ATPalphaS [Shuman 1995]; Distamycin [Shuman 1995]; Ethidium bromide [Shuman 1995]; inhibited strongly by mismatches at the 3'-OH acceptor terminus [Shuman 1995]
Molecular weight in Vaccinia virus: 61000 Da (enzyme-adenylate complex) [Lindahl 1992]
Thermal stability in Vaccinia virus: 37 °C (significant loss of ligation activity) [Cao 2002]
Names used in Vaccinia virus: Vaccinia ligase [Cao 2002]; ATP-dependent DNA ligase [Yutin 2009]

Protein in Ferroplasma acidiphilum: Q2PCE4 [Ferrer 2008]
Substrates and products in Ferroplasma acidiphilum: ATP + (deoxyribonucleotide)n + (deoxyribonucleotide)m -> AMP + diphosphate + (deoxyribonucleotide)m+n [Ferrer 2008]
Cofactors in Ferroplasma acidiphilum: ATP (ATP is preferred over NAD+) [Ferrer 2008]; NAD+ (uses also NAD+ as cofactor although ATP is preferred) [Ferrer 2008]
Metals and ions in Ferroplasma acidiphilum: Fe3+ (contains two Fe3+-tyrosinate centers, reduction of the Fe3+ to Fe2+ results in an 80% decrease in DNA substrate binding and an increase in the pH activity optimum to 5.0) [Ferrer 2008]; catalytic activity neither depends on nor is stimulated by added Mg2+ or K+ [Ferrer 2008]
kcat in Ferroplasma acidiphilum: 0.025 s-1 for (deoxyribonucleotide)n (mutant enzyme E143L) [Ferrer 2008]; 0.048 s-1 for (deoxyribonucleotide)n (mutant enzyme T491S) [Ferrer 2008]; 0.05 s-1 for (deoxyribonucleotide)n (mutant enzyme D162E) [Ferrer 2008]; 0.051 s-1 for (deoxyribonucleotide)n (mutant enzyme A576P) [Ferrer 2008]; 0.051 s-1 for (deoxyribonucleotide)n (mutant enzyme N255G) [Ferrer 2008]; 0.056 s-1 for (deoxyribonucleotide)n (wild type enzyme) [Ferrer 2008]
Variants in Ferroplasma acidiphilum: A576P (the mutation hardly affects ligation activity at pH 3.0) [Ferrer 2008]; D162E (the mutation hardly affects ligation activity at pH 3.0) [Ferrer 2008]; E134L (the mutation causes a 60% reduction at pH 3.0, with no net change in iron content and purple color, the mutant has an activity optimum of pH 5.0 and a 1.5fold higher turnover number as the wild type enzyme) [Ferrer 2008]; N255G (the mutation hardly affects ligation activity at pH 3.0) [Ferrer 2008]; T491S (the mutation hardly affects ligation activity at pH 3.0) [Ferrer 2008]
pH optimum in Ferroplasma acidiphilum: 1.5-3 (pH-optimum in vitro) [Ferrer 2008]; 5 (reduction of the Fe3+ to Fe2+ results in an 80% decrease in DNA substrate binding and an increase in the pH activity optimum to 5.0) [Ferrer 2008]
pH range in Ferroplasma acidiphilum: 1.5-5 (ligation activities, at 40°C under conditions of substrate saturation, are highest at pH 2.5-3.0, only slightly lower at pH 1.5-2.0 (about 80%) and are practically undetectable above pH 5.0) [Ferrer 2008]
pH stability in Ferroplasma acidiphilum: 2-3 (LigFa is acid-tolerant and retains about 95% of its activity after incubation at pH 2.0-3.0 for 10 h but is unstable at higher pH levels) [Ferrer 2008]
Cloning in Ferroplasma acidiphilum: expressed in Escherichia coli strain ORIGAMI(DE3)pLysS [Ferrer 2008]
Purification in Ferroplasma acidiphilum: Resource Q column chromatography and Superdex-200 gel filtration [Ferrer 2008]
Names used in Ferroplasma acidiphilum: DNA ligase [Ferrer 2008]; Lig [Ferrer 2008]

Protein in Entamoeba histolytica: EHI_111060 (C4M5H3) [Cardona-Felix 2010]
Substrates and products in Entamoeba histolytica: ATP + (deoxyribonucleotide)n + (deoxyribonucleotide)m -> AMP + diphosphate + (deoxyribonucleotide)m+n [Cardona-Felix 2010]; DNAligI performs the three conserved steps of a DNA ligation reaction: adenylation, binding to a 5'-phosphorylated nicked DNA substrate and sealing of the nick. DNAligI is also able to ligate a RNA strand upstream of a nucleic acid nick, but not in the downstream or the template position [Cardona-Felix 2010]
Cofactors in Entamoeba histolytica: ATP (specifically dependent on ATP) [Cardona-Felix 2010]; DNAligI is not active using NAD+, UTP, CTP, GTP, dATP, and dGTP as cofactors [Cardona-Felix 2010]
Metals and ions in Entamoeba histolytica: Mg2+ (DNAligI uses Mn2+ or Mg2+ as metal cofactors, optimal ligation activity at 4 mM of Mg2+) [Cardona-Felix 2010]; Mn2+ (DNAligI uses Mn2+ or Mg2+ as metal cofactors, optimal ligation activity at 1 mM of Mn2+) [Cardona-Felix 2010]
Inhibitors (-) in Entamoeba histolytica: NaCl (complete inhibition at above 200 mM) [Cardona-Felix 2010]
KM in Entamoeba histolytica: 0.000064 mM for ATP (in 50 mM Tris pH 7.5, 100 mM NaCl, 10 mM dithiothreitol, at 21°C) [Cardona-Felix 2010]
kcat in Entamoeba histolytica: 0.04 s-1 for ATP (in 50 mM Tris pH 7.5, 100 mM NaCl, 10 mM dithiothreitol, at 21°C) [Cardona-Felix 2010]
kcat/KM in Entamoeba histolytica: 625 mM-1 s-1 for ATP (in 50 mM Tris pH 7.5, 100 mM NaCl, 10 mM dithiothreitol, at 21°C) [Cardona-Felix 2010]
Function in Entamoeba histolytica: physiological function (DNAligI is involved in sealing DNA nicks during lagging strand synthesis and may have a role in base excision repair in Entamoeba histolytica) [Cardona-Felix 2010]
Localisation in Entamoeba histolytica: cytoplasm [Cardona-Felix 2010]; nucleus (a population of the DNAligI protein is translocated from the cytoplasm into the nuclei) [Cardona-Felix 2010]
Source tissue in Entamoeba histolytica: trophozoite [Cardona-Felix 2010]
Variants in Entamoeba histolytica: K326 (catalytically inactive) [Cardona-Felix 2010]
Subunits in Entamoeba histolytica: x * 75000, SDS-PAGE [Cardona-Felix 2010]
Molecular weight in Entamoeba histolytica: 75000 Da (x * 75000, SDS-PAGE) [Cardona-Felix 2010]
pH optimum in Entamoeba histolytica: 7.5 [Cardona-Felix 2010]
pH range in Entamoeba histolytica: 6.5-8.5 (DNAligI activity gradually increases from pH 6.5 to 8.0 and displays a sharp decline at pH 8.5) [Cardona-Felix 2010]
Temperature optimum in Entamoeba histolytica: 37 °C [Cardona-Felix 2010]
Cloning in Entamoeba histolytica: expressed in Escherichia coli BL21-Start cells [Cardona-Felix 2010]
Purification in Entamoeba histolytica: HiTrap column chromatography and phosphocellulose column chromatography [Cardona-Felix 2010]
Names used in Entamoeba histolytica: DNA ligase I [Cardona-Felix 2010]; DNAligI [Cardona-Felix 2010]

References:
[Lindahl 1992] Lindahl, T.; Barnes, D.E. Mammalian DNA ligases (1992), Annu. Rev. Biochem., 61, 251-281.
[Tomkinson 1997] Tomkinson, A.E.; Levin, D.S. Mammalian DNA ligases (1997), BioEssays, 19, 893-901.
[Lasko 1990a] Lasko, D.D.; Tomkinson, A.E.; Lindahl, T. Eukaryotic DNA ligases (1990), Mutat. Res., 236, 277-287.
[Engler 1982] Engler, M.J.; Richardson, C.C. DNA ligases (1982), The Enzymes, 3rd Ed. (Boyer, P. D. , ed. ), 15, 3-29.
[Mezzina 1987] Mezzina, M.; Rossignol, J.M.; Philippe, M.; Izzo, R.; Bertazzoni, U.; Sarasin, A. Mammalia DNA ligase. Structure and function in rat-liver tissues (1987), Eur. J. Biochem., 162, 325-332.
[Katouzian 1978] Katouzian, M.; David, J.C. Low molecular weight DNA ligase of chick embryo (1978), Biochem. Biophys. Res. Commun., 82, 1168-1175.
[Levin 1976] Levin, C.J.; Zimmerman, S.B. A DNA ligase from mitochondria of rat liver (1976), Biochem. Biophys. Res. Commun., 69, 514-520.
[Shuman 1995] Shuman, S. Vaccinia virus DNA ligase: specificity, fidelity, and inhibition (1995), Biochemistry, 34, 16138-16147.
[Sekiguchi 1997] Sekiguchi, J.; Shuman, S. Ligation of RNA-containing duplex by vaccinia DNA ligase (1997), Biochemistry, 36, 9073-9079.
[Montecucco 1993] Montecucco, A.; Lestingi, M.; Rossignol, J.M.; Elder, R.H.; Ciarrocchi, G. Lack of discrimination between DNA ligase I and III by two classes of inhibitors, anthracyclines and distamycin (1993), Biochem. Pharmacol., 45, 1536-1539.
[Husain 1995] Husain, I.; Tomkinson, A.E.; Burkhart, W.A.; Moyer, M.B.; Ramos, W.; Mackey, Z.B.; Besterman, J.M.; Chen, J. Purification and characterization of DNA ligase III from bovine testes. Homology with DNA ligase II and vaccinia DNA ligase (1995), J. Biol. Chem., 270, 9683-9690.
[Tomkinson 1992] Tomkinson, A.E.; Tappe, N.J.; Friedberg, E.C. DNA ligase I from Saccharomyces cerevisiae: physical and biochemical characterization of the CDC9 gene product (1992), Biochemistry, 31, 11762-11771.
[Elder 1992] Elder, R.H.; Montecucco, A.; Carrocchi, G.; Rossignol, J.M. Rat liver DNA ligase. Catalytic properties of a novel form of DNA ligase (1992), Eur. J. Biochem., 203, 53-58.
[Elder 1990] Elder, R.H.; Rossignol, J.M. DNA ligases from rat liver. Purification and partial characterization of two molecular forms (1990), Biochemistry, 29, 6009-6017.
[Cao 2002] Cao, W. DNA ligases: Structure, function and mechanism (2002), Curr. Org. Chem., 6, 827-839.
[Nakatani 2002] Nakatani, M.; Ezaki, S.; Atomi, H.; Imanaka, T. Substrate recognition and fidelity of strand joining by an archaeal DNA ligase (2002), Eur. J. Biochem., 269, 650-656.
[Nakatani 2000] Nakatani, M.; Ezaki, S.; Atomi, H.; Imanaka, T. A DNA ligase from a hyperthermophilic archaeon with unique cofactor specificity (2000), J. Bacteriol., 182, 6424-6433.
[Ramos 1998] Ramos, W.; Liu, G.; Giroux, C.N.; Tomkinson, A.E. Biochemical and genetic characterization of the DNA ligase encoded by Saccharomyces cerevisiae open reading frame YOR005c, a homolog of mammalian DNA ligase IV (1998), Nucleic Acids Res., 26, 5676-5683.
[Wu 2001] Wu, Y.Q.; Hohn, B.; Ziemienowicz, A. Characterization of an ATP-dependent type I DNA ligase from Arabidopsis thaliana (2001), Plant Mol. Biol., 46, 161-170.
[Keppetipola 2005] Keppetipola, N.; Shuman, S. Characterization of a thermophilic ATP-dependent DNA ligase from the euryarchaeon Pyrococcus horikoshii (2005), J. Bacteriol., 187, 6902-6908.
[Krishna 2005] Krishna, T.H.; Mahipal, S.; Sudhakar, A.; Sugimoto, H.; Kalluri, R.; Rao, K.S. Reduced DNA gap repair in aging rat neuronal extracts and its restoration by DNA polymerase beta and DNA-ligase (2005), J. Neurochem., 92, 818-823.
[Vijayakumar 2007] Vijayakumar, S.; Chapados, B.R.; Schmidt, K.H.; Kolodner, R.D.; Tainer, J.A.; Tomkinson, A.E. The C-terminal domain of yeast PCNA is required for physical and functional interactions with Cdc9 DNA ligase (2007), Nucleic Acids Res., 35, 1624-1637.
[Ferrer 2008] Ferrer, M.; Golyshina, O.V.; Beloqui, A.; Boettger, L.H.; Andreu, J.M.; Polaina, J.; De Lacey, A.L.; Trautwein, A.X.; Timmis, K.N.; Golyshin, P.N. A purple acidophilic di-ferric DNA ligase from Ferroplasma (2008), Proc. Natl. Acad. Sci. USA, 105, 8878-8883.
[Yutin 2009] Yutin, N.; Koonin, E.V. Evolution of DNA ligases of nucleo-cytoplasmic large DNA viruses of eukaryotes: a case of hidden complexity (2009), Biol. Direct, 4, 51.
[Waterworth 2009] Waterworth, W.M.; Kozak, J.; Provost, C.M.; Bray, C.M.; Angelis, K.J.; West, C.E. DNA ligase 1 deficient plants display severe growth defects and delayed repair of both DNA single and double strand breaks (2009), BMC Plant Biol., 9, 79.
[Andreuzza 2010] Andreuzza, S.; Li, J.; Guitton, A.; Faure, J.; Casanova, S.; Park, J.; Choi, Y.; Chen, Z.; Berger, F. DNA LIGASE I exerts a maternal effect on seed development in Arabidopsis thaliana (2010), Development, 137, 73-81.
[Paddock 2011] Paddock, M.N.; Bauman, A.T.; Higdon, R.; Kolker, E.; Takeda, S.; Scharenberg, A.M. Competition between PARP-1 and Ku70 control the decision between high-fidelity and mutagenic DNA repair (2011), DNA Repair, 10, 338-343.
[Fritsch 2010] Fritsch, O.; Burkhalter, M.D.; Kais, S.; Sogo, J.M.; Schaer, P. DNA ligase 4 stabilizes the ribosomal DNA array upon fork collapse at the replication fork barrier (2010), DNA Repair, 9, 879-888.
[Cardona-Felix 2010] Cardona-Felix, C.S.; Pastor-Palacios, G.; Cardenas, H.; Azuara-Liceaga, E.; Brieba, L.G. Biochemical characterization of the DNA ligase I from Entamoeba histolytica (2010), Mol. Biochem. Parasitol., 174, 26-35.
[Waterworth 2010] Waterworth, W.M.; Masnavi, G.; Bhardwaj, R.M.; Jiang, Q.; Bray, C.M.; West, C.E. A plant DNA ligase is an important determinant of seed longevity (2010), Plant J., 63, 848-860.
[Arakawa 2012] Arakawa, H.; Bednar, T.; Wang, M.; Paul, K.; Mladenov, E.; Bencsik-Theilen, A.A.; Iliakis, G. Functional redundancy between DNA ligases I and III in DNA replication in vertebrate cells (2012), Nucleic Acids Res., 40, 2599-2610.
[Paul 2013] Paul, K.; Wang, M.; Mladenov, E.; Bencsik-Theilen, A.; Bednar, T.; Wu, W.; Arakawa, H.; Iliakis, G. DNA ligases I and III cooperate in alternative non-homologous end-joining in vertebrates (2013), PLoS ONE, 8, e59505.